HNRNPU (heterogeneous nuclear ribonucleoprotein U)
Homo sapiens, PhosphoSitePlus regulatory sites

Protein type: DNA-binding; Nuclear receptor co-regulator; RNA splicing; RNA-binding; Spliceosome
UniProt: Q00839

Modified sites with a known effect (3):
- S14 phosphorylation: NVKKLKVsELKEELK | domain SAP | function: molecular association, regulation; intracellular localization | process: cell cycle regulation; chromatin organization, altered | other binding: DNA (disrupted) | PMID 33053167
- S26 phosphorylation: ELKKRRLsDKGLKAE | domain SAP | function: molecular association, regulation; intracellular localization | process: cell cycle regulation; chromatin organization, altered | other binding: DNA (disrupted) | PMID 33053167
- S59 phosphorylation: AMEPGNGsLDLGGDS | function: molecular association, regulation; intracellular localization | process: cell cycle regulation; DNA repair, induced | protein binding: NEIL1 (disrupted); Ku70 (induced) | note: transient dissociation of NEIL1 from chromatin; localizes to centrosomes, the midzone and the midbody in mitosis | PMID 25986610; 27303920
